MNXR95682: Beta-alanine transport, chloroplast

Reaction: beta-alanine (MNXM144) [side 1] = beta-alanine (MNXM144) [side 2]
Mass and charge balanced. Transport between compartments.
Compounds:
- beta-alanine (MNXM144; chebi:57966), C3H7NO2, charge 0, SMILES [NH3+]CCC(=O)[O-]

The same reaction in each source database:
- BiGG ALABth (Beta-alanine transport, chloroplast): Beta-Alanine [chloroplast] = Beta-Alanine [cytosol]
- BiGG BALAtex (Beta-alanine transport via diffusion (extracellular to periplasm)): Beta-Alanine [periplasm] = Beta-Alanine [extracellular]
- BiGG BALAtmr (Beta-alanine transport, mitochondria): Beta-Alanine [mitochondrion] = Beta-Alanine [cytosol]
- BiGG EX_ala_B_e (Beta-Alanine exchange): Beta-Alanine [model boundary] = Beta-Alanine [extracellular]
- BiGG r0899 (Amino acid transporter ATB0+ Facilitated diffusion): Beta-Alanine [extracellular] = Beta-Alanine [cytosol]
- ModelSEED rxn08175 (beta-alanine transport via diffusion (extracellular to periplasm); BALAtex; beta-alanine transport; beta-alanine transport via diffusion): beta-Alanine [inside] = beta-Alanine [outside]
- ModelSEED rxn34355 (beta-alanine transport, chloroplast; R_ALABth; beta-alanine transport; beta-alanine transport via diffusion): beta-Alanine [inside] = beta-Alanine [outside]
- ModelSEED rxn34484 (beta-alanine transport, mitochondria; R_ALABtm; beta-alanine transport; beta-alanine transport via diffusion): beta-Alanine [inside] = beta-Alanine [outside]
- VMH BALAtmr: beta-alanine [cytosol] => beta-alanine [mitochondrion]
- VMH r0899: beta-alanine [cytosol] => beta-alanine [extracellular]
